RHEA:80059: L-glyceraldehyde + 3-hydroxypyruvate = (3S,4S,5S)-3,4,5,6-tetrahydroxy-2-oxohexanoate

Participants:
- L-glyceraldehyde: CHEBI:27975; formula C3H6O3, charge 0; SMILES O=C[C@@H](O)CO
- 3-hydroxypyruvate: CHEBI:17180; formula C3H3O4, charge -1; SMILES O=C([O-])C(=O)CO
- (3S,4S,5S)-3,4,5,6-tetrahydroxy-2-oxohexanoate: CHEBI:231435; formula C6H9O7, charge -1; SMILES O=C([O-])C(=O)[C@@H](O)[C@@H](O)[C@@H](O)CO
Reaction SMILES (left to right): [H]C(=O)[C@@H](O)CO.O=C([O-])C(=O)CO>>O=C([O-])C(=O)[C@@H](O)[C@@H](O)[C@@H](O)CO
Status: approved, chemically balanced.
Comment: Published in: DOI=10.1039/C6GC02652D de Berardinis V., Guerard-Helaine C., Darii E., Bastard K., Helaine V., Mariage A., Petit J.-L., Poupard N., Sanchez-Moreno I., Stam M., Gefflaut T., Salanoubat M., Lemaire M. Expanding the reaction space of aldolases using hydroxypyruvate as a nucleophilic substrate Green Chem. 19:519-526 (2017)

Enzymes curated in Swiss-Prot (1 proteins, 1 organisms):
- Rhizorhabdus wittichii (strain DSM 6014 / CCUG 31198 / JCM 15750 / NBRC 105917 / EY 4224 / RW1) (Sphingomonas wittichii): Swit_5035, Hydroxypyruvate/pyruvate aldolase (A0A9J9HGY6; experimental)
